Caption: Schematic representation of fucoxanthin biosynthetic pathways and precursors. Image adapted from Tanaka et al. [29]. Abbreviations: AACT, acetoacetyl-CoA thiolase; BKT, beta-carotenoid ketolase; BPG, 1,3-bisphosphoglycerate; CBB, Calvin–Benson–Bassham; CDP-ME, 4-diphosphocytidyl-2-C-methylerythritol; CDP-MEP, 4-diphosphocytidyl-2-C-methyl-d-erythritol 2-phosphate; CHYb, beta-carotenoid hydroxylase; CMK, 4-diphosphocytidyl-2-C-methyl-d-erythritol kinase; CMS, 2-C-methyl-d-erythritol 4-phosphate cytidylyltransferase; CRTISO, carotenoid isomerase; CYP97, cytochrome P450 hydroxylase; DDE, diadinoxanthin de-epoxidase; DHAP, dihydroxyacetone phosphate; DEP, diatoxanthin epoxidase; DMAPP, dimethylallyl pyrophosphate; DXR, 1-deoxy-d-xylulose 5-phosphate reductoisomerase; DXP, 1-deoxy-d-xylulose 5-phosphate; DXS, 1-deoxy-d-xylulose 5-phosphate synthase; E4P, erythrose 4-phosphate; FBP, fructose 1,6-bisphosphate; F6P, fructose 6-phosphate; GAP, glyceraldehyde 3-phosphate; GGPP, geranylgeranyl diphosphate; GGPPS, geranylgeranyl diphosphate synthase; GPP, geranyl diphosphate; GPPS, geranyl diphosphate synthase; HCR, HMG-CoA reductase; HCS, hydroxymethylglutaryl-CoA synthase; HDR, 4-hydroxy-3-methylbut-2-en-1-yl diphosphate reductase; HDS, 4-hydroxy-3-methylbut-2-en-1-yl diphosphate synthase; HGM-CoA, 3-hydroxy-3-methylglutaryl-CoA; HMB-PP, (E)-4-hydroxy-3-methylbut-2-enyl pyrophosphate; IPP, isopente- nyl pyrophosphate; IPPI, isopentenyl-diphosphate isomerase; IspS, isoprene synthase; LCYb, lycopene beta cyclase; LCYe, lycopene epsilon cyclase; MCS, 2-C-methyl-d-erythritol 2,4-cyclodiphosphate synthase; LMS, limonene synthase; MEcPP, 2-C-methyl-d-erythritol 2,4-cyclodiphosphate; MEP, 2-C-methylerythritol 4-phosphate; MK, mevalonate-5-kinase; MPK, phosphomevalonate kinase; MPPD, mevalonate-5-pyrophosphate decarboxylase; NXS, neoxanthin synthase; PDS, phytoene desaturase; PEP, phosphoenolpyruvate; PSI, photosystem I; PSII, photosystem II; PSY, phytoene synthase; 2PG, 2-phosphoglycerate; 3PG, 3-phosphoglycerate; RuBP, ribulose 1,5-bisphosphate; R5P, ribose 5-phosphate; Ru5P, ribulose 5-phosphate; SBP, sedoheptulose 1,7-bisphosphate; S7P, sedoheptulose 7-phosphate; TCA, tricarboxylic acid; VDE, violaxanthin de-epoxidase; VDL, violaxanthin de-epoxidase-like; Xu5P, xylulose 5-phosphate; ZDS, zeta-carotene desaturase; ZEP, zeaxanthin epoxidase; ZISO, zeta-carotene isomerase
Paper: Influence of Nitrate and Light on Fucoxanthin Content and Key Gene Expression in the Marine Diatom Thalassiosira rotula. Maria Letizia Madeo, et al. Plants (Basel). 2025 Nov;14(21). PMC12610687, F6
Pathway figure: Fucoxanthin biosynthetic pathways and precursors
